RRP8: pathway-derived functional interactions
Reactome functional interaction network. Organism: Homo sapiens.

RRP8 acts on [catalysis, same complex, shared input] H3-3A, H3C1, H3C15, H4C1.
RRP8 is functionally linked, without direction, to [same complex, shared input] SIRT1, SUV39H1.